bmf1 (ZFIN:ZDB-GENE-070119-1)
GO-CAM causal activity model. Organism: Danio rerio.

Annotated activities:
- bmf1 acts causally upstream of or within positive regulation of apoptotic process [direct assay: PMID 16888646]
- bmf1 acts causally upstream of or within positive regulation of endopeptidase activity [mutant phenotype: PMID 16888646]